Curated chemical-gene interactions, Comparative Toxicogenomics Database
Organism: Rattus norvegicus

The compound results in increased expression of protein:
- Gfap, Itgam (PMID 27984051)

The compound results in increased expression of mRNA:
- Fos (PMID 8229066)

The compound results in decreased expression of protein:
- Slc2a1 (PMID 27984051)

Interactions in context:
- Nicardipine inhibits the reaction [the compound results in increased expression of FOS mRNA] (PMID 8229066)

Effects on cell and tissue processes:
- the compound results in decreased establishment of endothelial blood-brain barrier, in Thalamus (PMID 27984051)
- the compound results in increased positive regulation of microglial cell activation, in Midline Thalamic Nuclei (PMID 27984051)
- the compound results in increased positive regulation of microglial cell activation, in Geniculate Bodies (PMID 27984051)
- the compound results in increased positive regulation of microglial cell activation, in Olivary Nucleus (PMID 27984051)

Compound: Pyrithiamine (MeSH D011745)
